MNXR158079: Hydroxybenzoate nonaprenyltransferase

Reaction: 3-Nonaprenyl-4-hydroxybenzoate + diphosphate = All-trans-Nonaprenyl diphosphate + 4-hydroxybenzoate
Not balanced or not checked.

The same reaction in each source database:
- BiGG HBZNPT (Hydroxybenzoate nonaprenyltransferase): Diphosphate + 3-Nonaprenyl-4-hydroxybenzoate = 4-Hydroxybenzoate + All-trans-Nonaprenyl diphosphate
- BiGG HBZNPT_m (Hydroxybenzoate Nonaprenyltransferase): Diphosphate + 3-Nonaprenyl-4-hydroxybenzoate = 4-Hydroxybenzoate + All-trans-Nonaprenyl diphosphate
